Citrate cycle (TCA cycle)

40 reactions in ModelSEED biochemistry, ordered through shared intermediates.

1. pyruvate:thiamin diphosphate acetaldehydetransferase (decarboxylating) (rxn00011): CO2 + 2-Hydroxyethyl-ThPP <=> Pyruvate + TPP + H+. EC 1.2.4.1, 2.2.1.6, 4.1.1.1
2. Pyruvate:carbon-dioxide ligase (ADP-forming) (rxn00250): ATP + Pyruvate + H2CO3 <=> ADP + Phosphate + Oxaloacetate + H+. EC 6.4.1.1; dG'0 -0.8 +/- 0.7 kcal/mol (openTECR)
3. ATP:oxaloacetate carboxy-lyase (transphosphorylating;phosphoenolpyruvate-forming) (rxn00247): ATP + Oxaloacetate <=> ADP + CO2 + Phosphoenolpyruvate. EC 4.1.1.49
4. GTP:oxaloacetate carboxy-lyase (adding GTP;phosphoenolpyruvate-forming) (rxn00305): Oxaloacetate + GTP <=> CO2 + GDP + Phosphoenolpyruvate. EC 4.1.1.32
5. ITP:oxaloacetate carboxy-lyase (adding ITP; phosphoenolpyruvate-forming) (rxn00519): Oxaloacetate + ITP <=> CO2 + Phosphoenolpyruvate + IDP. EC 4.1.1.32
6. Succinate:CoA ligase (IDP-forming) (rxn00520): CoA + Succinate + ITP <=> Phosphate + Succinyl-CoA + IDP. EC 6.2.1.4; dG'0 -0.0 +/- 1.5 kcal/mol (dGPredictor)
7. succinyl-CoA:enzyme N6-(dihydrolipoyl)lysine S-succinyltransferase (rxn01872): Succinyl-CoA + Dihydrolipoamide <=> CoA + S-Succinyldihydrolipoamide. EC 2.3.1.61; dG'0 3.2 +/- 0.7 kcal/mol (eQuilibrator)
8. R03316 (rxn02376): Lipoamide + 3-Carboxy-1-hydroxypropyl-ThPP <=> TPP + S-Succinyldihydrolipoamide. EC 1.2.4.2; dG'0 -0.3 +/- 0.5 kcal/mol (eQuilibrator)
9. R00621 (rxn00441): 2-Oxoglutarate + TPP + H+ <=> CO2 + 3-Carboxy-1-hydroxypropyl-ThPP. EC 1.2.4.2
10. 2-oxoglutarate dehydrogenase E1 component, putative / oxoglutarate decarboxylase, putative / alpha-ketoglutaric dehydrogenase, putative (rxn31243): 3-Carboxy-1-hydroxypropyl-ThPP + Enzyme N6-(lipoyl)lysine <=> TPP + [Dihydrolipoyllysine-residue succinyltransferase] S-succinyldihydrolipoyllysine. EC 1.2.4.2
11. R03270 (rxn02342): Lipoamide + 2-Hydroxyethyl-ThPP <=> TPP + S-Acetyldihydrolipoamide. EC 1.2.4.1; dG'0 0.4 +/- 0.5 kcal/mol (eQuilibrator)
12. acetyl-CoA:enzyme N6-(dihydrolipoyl)lysine S-acetyltransferase (rxn01871): Acetyl-CoA + Dihydrolipoamide <=> CoA + S-Acetyldihydrolipoamide. EC 2.3.1.12; dG'0 4.2 +/- 0.4 kcal/mol (eQuilibrator)
13. (S)-malate:NAD+ oxidoreductase (rxn00248): NAD + L-Malate <=> NADH + Oxaloacetate + H+. EC 1.1.1.299, 1.1.1.37; dG'0 5.6 +/- 1.1 kcal/mol (openTECR)
14. acetyl-CoA:oxaloacetate C-acetyltransferase (thioester-hydrolysing) (rxn00256): CoA + H+ + Citrate <=> H2O + Acetyl-CoA + Oxaloacetate. EC 2.3.3.1, 2.3.3.16, 2.3.3.3, 4.1.3.7; dG'0 8.6 +/- 0.5 kcal/mol (openTECR)
15. pyruvate:ferredoxin 2-oxidoreductase (CoA-acetylating) (rxn13974): CO2 + Acetyl-CoA + H+ + 2 Reducedferredoxin <=> CoA + Pyruvate + 2 Oxidizedferredoxin. EC 1.2.7.-, 1.2.7.1
16. acetyl-CoA:oxaloacetate C-acetyltransferase [(pro-S)-carboxymethyl-forming, ADP-phosphorylating] (rxn00257): ATP + CoA + Citrate <=> ADP + Phosphate + Acetyl-CoA + Oxaloacetate. EC 2.3.3.8; dG'0 -0.1 +/- 0.0 kcal/mol (openTECR)
17. RXN-8807.c (rxn25164): Acetyl-CoA + Succinate <=> Acetate + Succinyl-CoA. EC 2.8.3.18; dG'0 -1.5 +/- 1.5 kcal/mol (dGPredictor)
18. 2-oxoglutarate:ferredoxin oxidoreductase (decarboxylating) (rxn14048): CO2 + H+ + Succinyl-CoA + 2 Reducedferredoxin <=> CoA + 2-Oxoglutarate + 2 Oxidizedferredoxin. EC 1.2.7.3
19. Isocitrate:NAD+ oxidoreductase (decarboxylating) (rxn00505): NAD + Isocitrate <=> NADH + CO2 + 2-Oxoglutarate. EC 1.1.1.286, 1.1.1.41
20. Isocitrate:NAD+ oxidoreductase (decarboxylating) (rxn15056): NAD + D-threo-Isocitric acid <=> NADH + CO2 + 2-Oxoglutarate. EC 1.1.1.286, 1.1.1.41
21. Isocitrate:NAD+ oxidoreductase (decarboxylating) (rxn15057): NAD + D-erythro-Isocitric acid <=> NADH + CO2 + 2-Oxoglutarate. EC 1.1.1.286
22. Succinate:CoA ligase (ADP-forming) (rxn00285): ATP + CoA + Succinate <=> ADP + Phosphate + Succinyl-CoA. EC 6.2.1.5; dG'0 0.8 +/- 0.0 kcal/mol (openTECR)
23. 2-oxoacid dehydrogenase family protein (rxn31235): Succinyl-CoA + Enzyme N6-(dihydrolipoyl)lysine <=> CoA + [Dihydrolipoyllysine-residue succinyltransferase] S-succinyldihydrolipoyllysine. EC 2.3.1.61
24. Succinate:CoA ligase (GDP-forming) (rxn00306): CoA + Succinate + GTP <=> Phosphate + GDP + Succinyl-CoA. EC 6.2.1.4; dG'0 0.2 +/- 0.2 kcal/mol (openTECR)
25. (S)-malate hydro-lyase (fumarate-forming) (rxn00799): L-Malate <=> H2O + Fumarate. EC 4.2.1.2; dG'0 0.9 +/- 0.1 kcal/mol (openTECR)
26. citrate hydro-lyase (cis-aconitate-forming) (rxn00974): Citrate <=> H2O + cis-Aconitate. EC 4.2.1.3, 4.2.1.4; dG'0 1.8 +/- 0.1 kcal/mol (openTECR)
27. isocitrate hydro-lyase (cis-aconitate-forming) (rxn01388): Isocitrate <=> H2O + cis-Aconitate. EC 4.2.1.3; dG'0 0.4 +/- 0.1 kcal/mol (openTECR)
28. isocitrate hydro-lyase (cis-aconitate-forming) (rxn15280): D-threo-Isocitric acid <=> H2O + cis-Aconitate. EC 4.2.1.3; dG'0 0.4 +/- 0.1 kcal/mol (openTECR)
29. isocitrate hydro-lyase (cis-aconitate-forming) (rxn15281): D-erythro-Isocitric acid <=> H2O + cis-Aconitate. EC 4.2.1.3; dG'0 0.4 +/- 0.1 kcal/mol (openTECR)
30. Isocitrate:NADP+ oxidoreductase (rxn01387): NADP + Isocitrate <=> NADPH + H+ + Oxalosuccinate. EC 1.1.1.42; dG'0 6.4 +/- 0.7 kcal/mol (eQuilibrator)
31. oxalosuccinate carboxy-lyase (2-oxoglutarate-forming) (rxn00199): H+ + Oxalosuccinate => CO2 + 2-Oxoglutarate. EC 1.1.1.42, 4.1.1.-; dG'0 -3.1 +/- 1.2 kcal/mol (Group contribution)
32. (S)-malate:acceptor oxidoreductase (rxn05815): L-Malate + A <=> Oxaloacetate + AH2. EC 1.1.5.4
33. Succinate:ubiquinone oxidoreductase (rxn06109): Succinate + Q <=> Fumarate + QH2. EC 1.3.5.1
34. Isocitrate:NADP+ oxidoreductase (rxn15278): NADP + D-threo-Isocitric acid <=> NADPH + H+ + Oxalosuccinate. EC 1.1.1.-, 1.1.1.42; dG'0 6.4 +/- 0.3 kcal/mol (eQuilibrator)
35. Isocitrate:NADP+ oxidoreductase (rxn15279): NADP + D-erythro-Isocitric acid <=> NADPH + H+ + Oxalosuccinate. EC 1.1.1.42; dG'0 6.4 +/- 0.3 kcal/mol (eQuilibrator)
36. enzyme N6-(dihydrolipoyl)lysine:NAD+ oxidoreductase (rxn15694): NAD + Enzyme N6-(dihydrolipoyl)lysine <=> NADH + H+ + Enzyme N6-(lipoyl)lysine. EC 1.8.1.4
37. unnamed reaction (rxn39387): 2-Hydroxyethyl-ThPP + Enzyme N6-(lipoyl)lysine <=> TPP + [Dihydrolipoyllysine-residue acetyltransferase] S-acetyldihydrolipoyllysine
38. (S)-malate:quinone oxidoreductase (rxn39263): L-Malate + C15602 <=> Oxaloacetate + p-Hydroquinone
39. succinate:quinone oxidoreductase (rxn39326): Succinate + C15602 <=> Fumarate + p-Hydroquinone
40. R_acetyl_CoA_enzyme_N6__dihydrolipoyl_lysine_S_acetyltransferase (rxn31433): Acetyl-CoA + Enzyme N6-(dihydrolipoyl)lysine <=> CoA + [Dihydrolipoyllysine-residue acetyltransferase] S-acetyldihydrolipoyllysine